Lipoprotein biosynthesis (signal peptide cleavage) in Lactococcus lactis subsp. cremoris (strain MG1363)

Class: Protein modification

Member: Lipoprotein signal peptidase, gene lspA (llmg_1525), UniProt Q48729, EC 3.4.23.36
  Release of signal peptides from bacterial membrane prolipoproteins. Hydrolyzes -Xaa-Yaa-Zaa-|-(S,diacylglyceryl)Cys-, in which Xaa is hydrophobic (preferably Leu), and Yaa (Ala or Ser) and Zaa (Gly or Ala) have small, neutral side chains.
  Location: Cell membrane; Multi-pass membrane protein
  Function: This protein specifically catalyzes the removal of signal peptides from prolipoproteins.
  Evidence for the pathway: by sequence model
